1,4-Dichlorobenzene degradation pathway (EAWAG Biocatalysis/Biodegradation Database)

1,4-Dichlorobenzene Pathway Map
Over the past few decades, the extensive use of chlorinated benzenes has led to considerable release of these compounds into the environment. Since chlorinated benzenes are chemically stable in nature, biological degradation is the only process by which these compounds are eliminated.
1,4-Dichlorobenzene is a colorless solid with a mothball-like odor. It is used as moth repellent, general insecticide, pesticide, air deodorant and chemical intermediate for dyes. It is moderately toxic to humans. It is a priority environmental pollutant listed by the Environmental Protection Agency.
1,4-Dichlorobenzene can be degraded under aerobic conditions. Xanthobacter flavus 14pl uses 1,4-dichlorobenzene as the sole source of carbon and energy but does not grow on other (chloro)aromatic compounds. 1,4-Dichlorobenzene is attacked by chlorobenzene dioxygenase, and after rearomatization, the resulting dichlorocatechol is degraded via a modified ortho pathway, as described by Sommer & Gorisch (1997). Pure cultures of Sphingomonas haloaromaticamans and some Pseudomonas species can degrade 1,4-dichlorobenzene through similar pathways.
Under anaerobic conditions, some methanogenic microbial consortia are able to transform 1,4-dichlorobenzene by reductive dechlorination via monochlorobenzene to unsubstituted benzene, as shown in the 1,2,4-Trichlorobenzene Pathway.
Organisms known to start this pathway: Pseudomonas sp.; Sphingomonas haloaromaticamans; Xanthobacter flavus 14pl.

Reactions in order from the starting compound:
1. 1,4-Dichlorobenzene (Clc1ccc(Cl)cc1) + O2 + NADH + H+ => 3,6-Dichloro-cis-1,2-dihydroxycyclohexa-3,5-diene (O[C@H]1[C@@H](O)C(Cl)=CC=C1Cl) + NAD+; catalysed by chlorobenzene dioxygenase (EC 1.14.12.-); rule bt0367: vic-unsubstituted Aromatic to vic-Dihydrodihydroxyaromatic; reference: Spiess E, Sommer C, Gorisch H. Appl Environ Microbiol (1995) 61(11): 3884-8.
2. 3,6-Dichloro-cis-1,2-dihydroxycyclohexa-3,5-diene (O[C@H]1[C@@H](O)C(Cl)=CC=C1Cl) + NAD+ => 3,6-Dichlorocatechol (Oc1c(O)c(Cl)ccc1Cl) + NADH + H+; catalysed by cis-chlorobenzene dihydrodiol dehydrogenase (EC 1.3.1.-); rule bt0255: vic-Dihydrodihydroxyaromatic to vic-Dihydroxyaromatic; reference: Spiess E, Sommer C, Gorisch H. Appl Environ Microbiol (1995) 61(11): 3884-8.
3. 3,6-Dichlorocatechol (Oc1c(O)c(Cl)ccc1Cl) + O2 => 2,5-Dichloro-cis,cis-muconate ([O-]C(=O)C(\Cl)=C/C=C(/Cl)C([O-])=O) + 2H+; catalysed by 3,6-dichlorocatechol 1,2-dioxygenase (EC 1.13.11.-); rule bt0254: vic-Dihydroxyaromatic to intradiol ring cleavage; reference: Spiess E, Sommer C, Gorisch H. Appl Environ Microbiol (1995) 61(11): 3884-8.
4. 2,5-Dichloro-cis,cis-muconate ([O-]C(=O)C(\Cl)=C/C=C(/Cl)C([O-])=O) => trans-2-Chlorodienelactone ([O-]C(=O)\C=C1/OC(=O)C(Cl)=C1) + Cl-; catalysed by chloromuconate cycloisomerase (EC 5.5.1.7); rule bt0181: 2-Halo-cis,cis-muconate to trans-Dienelactone derivative; reference: Sommer C, Gorisch H. Arch Microbiol (1997) 167(6): 384-91.

Text map:
       1,4-Dichlorobenzene
     Xanthobacter flavus 14pl
  Sphingomonas haloaromaticamans
         Pseudomonas sp.
                |
                | chlorobenzene
                | dioxygenase
                |
                |
                V
        3,6-Dichloro-cis-
 1,2-dihydroxycyclohexa-3,5-diene
                |
                | chlorobenzene
                | cis-dihydrodiol
                | dehydrogenase
                |
                V
       3,6-Dichlorocatechol
                |
                | chlorocatechol
                | 1,2-dioxygenase
                |
                |
                V
  2,5-Dichloro-cis,cis-muconate
                |
                | chloromuconate
                | cycloisomerase
                |
                |
                V
    trans-2-Chlorodienelactone
                |
                |
                |
	        |
	        |
	        V
              to the
  2,4-dichlorophenoxyacetic Acid
             Pathway